Caption: Orf306-induced metabolic diversion in MG1655 (pSDP10). Heat maps represent differential expression of genes encoding glycolysis, glyoxylate, and TCA cycle enzymes at 0, 1.5, and 3.0 h. The green arrows represent down-regulated pathways. The up-regulated pathways are shown with red arrows. Up-regulation of the phenylpropionate pathway and down-regulation of glycolysis are shown with dotted green and red arrows, respectively. Quantitative PCR results showing either an Orf306-dependent decrease (pfkA, eno, and acnA) or increase (glcB, glcC, and prpB) in the concentration of specific mRNAs are inserted at places showing the corresponding enzyme reactions with the error bars representing the S.D. The two-dimensional gel portions indicate Orf306-dependent induction of MhpA, HcaR, GlcC, PrpB, and SdhA. Eno, enolase; PEP, phosphoenolpyruvate.
Paper: The Organophosphate Degradation (opd) Island-borne Esterase-induced Metabolic Diversion in Escherichia coli and Its Influence on p-Nitrophenol Degradation. Deviprasanna Chakka, et al. J Biol Chem. 2015 Dec 11;290(50):29920-29930. PMC4705976, F3
Pathway figure: Orf306-induced metabolic diversion in MG1655 (pSDP10)
